Automatic matches of the figure's words to Homo sapiens gene names (unchecked): ACMSD, KMO, KYNU, SLC7A5, SLC36A4, SIRT3, SIRT4, SIRT5, SLC25A51, NAMPT, NMNAT3, NAPRT, NMNAT1, NMNAT2, NADK, SLC5A8, SLC22A3, NRK, SIRT2, CD38, SARM1, NNMT, SLC12A8, SIRT7, SIRT1, SIRT6

Caption: NAD+ metabolism in cells and its compartmentalization[,]. Human cells produce NAD+ through three major pathways: the Kynurenine pathway, Preiss-Handler pathway, and Salvage pathway. In the Kynurenine pathway, which is a de novo pathway, the precursor molecule, tryptophan (Trp), after entering the cells via the transporters SLC7A5 and SLC36A4, is converted to N-formyl kynurenine (FK) by the rate-limiting enzyme indoleamine 2,3- dioxygenase (IDO) or the rate-limiting enzyme tryptophan 2,3- dioxygenase (TDO) and then FK is converted to kynurenine. The kynurenine aminotransferases (KATs) convert kynurenine to kynurenic acid, further converted to quinaldic acid. In addition to this, kynurenine 3-monooxygenase (KMO) converts kynurenine to 3- hydroxykynurenine (3-HK), which is further transformed to 3- hydroxy anthranilic acid (3-HAA) by tryptophan 2,3- dioxygenase (KYNU). The 3-HAA gives rise to α- amino- β- carboxy muconate ε- semialdehyde (ACMS) by the enzyme 3-hydroxyanthranilic acid oxygenase (3HAO). Finally, ACMS is transformed to picolinic acid by α-amino-β-carboxy muconate-ε-semialdehyde decarboxylase (ACMSD) or quinolinic acid. In the Preiss-Handler pathway, the precursor molecule nicotinic acid (NA) first enters the cells via SLC5A8 or SLC22A3 transporters. It is then converted to nicotinic acid mononucleotide (NAMN) by the enzyme nicotinic acid phosphoribosyltransferase (NAPRT), which is then converted into nicotinic acid adenine dinucleotide (NAAD) by the enzymes called nicotinamide mononucleotide adenylyl transferases (NMNAT1, NMNAT2, and NMNAT3). Next, NAD+ synthase (NADS) transforms NAAD to NAD+. The NAD+ can be directly phosphorylated by NAD+ kinase (NADK) to produce NADP(H). In the Salvage pathway, the intracellular nicotinamide (NAM) is recycled back to NAD+ via the formation of nicotinamide mononucleotide (NMN) by intracellular nicotinamide phosphoribosyltransferase (iNAMPT). The NAM is the byproduct generated by the NAD+ consuming enzymes, sirtuins, poly (ADP-ribose) polymerases (PARPs), CD38, CD157, and SARM1. The Salvage pathway also uses nicotinamide riboside (NR) to produce the NMN via the enzyme nicotinamide riboside kinases 1 and 2 (NRK1 and NRK2). The cellular NAD+ level is balanced by biosynthesis and consumption in different subcellular compartments. For example, in the cytoplasm, the intracellular NAMPT (iNAMPT) converts NAM to NMN, further transformed to NAD+ by another cytoplasm-specific enzyme, NMNAT2. The NADH, generated from the NAD+ in the cytoplasm and utilized by Glycolysis, is transported to the mitochondria via the malate/aspartate shuttle. Via the electron transport chain (ETC), the NADH is oxidized to NAD+ by mitochondria specific complex I, while by tricarboxylic acid (TCA) cycle, the NAD+ is transformed to NADH. The mitochondrial SIRT 3, 4, 5 convert NAD+ to NAM. The NADH can enter the mitochondria via the glyceraldehyde 3- phosphate shuttle and results in reduced flavin adenine dinucleotide (FADH2), which is converted to the FADH mitochondrial complex II. The mitochondrial transporter SLC25A51 can also help the direct mitochondrial entry of NAD +. The nuclear NAD+ pool equilibrates with the cytosolic NAD+ pool by diffusion through the unidentified nuclear pore[,]. The nuclear enzymes SIRT 1, 6, 7, and PARPs, CD38, SARM1, consume NAD+ and regulate the NAD+ homeostasis in the nucleus.
Paper: Cancer treatment-induced NAD+ depletion in premature senescence and late cardiovascular complications. Priyanka Banerjee, et al. J Cardiovasc Aging. ;2:28. PMC9258520, F1
Pathway figure: Cancer treatment-induced NAD+ depletion in premature senescence and late cardiovascular complications
